Type: protein
Organism: Homo sapiens

Curated causal relations that act on it:
1. FYN (Tyrosine-protein kinase Fyn) up-regulates the activity of [this protein] by phosphorylation at Tyr140 (PVTDWAWyKITDSED), Tyr183 (MEADPGQyRCNGTSS).
  Evidence (PMID 32291412; Homo sapiens, melanoma cell line): Our findings demonstrated that Fyn directly phosphorylates CD147 at Y140 and Y183. Moreover, the CD147-FF (Y140F/Y183F) mutation impaired the interaction between CD147 and GnT-V, leading to decreased CD147 glycosylation and membrane recruitment.

Regulated entity: BSG
Identifier: P35613-2
Protein name: Basigin